Automatic matches of the figure's words to Homo sapiens gene names (unchecked): XIST, H19, LINC-ROR, HOTTIP, TUG1, PVT1, UCA1, HOTAIR, BICDL3P, MALAT1, CRNDE, SOX2-OT, HULC, GAS5, MEG3, LINC01111, LINC00261
Automatic matches of the figure's words to Mus musculus gene names (unchecked): Xist, H19, Hottip, Tug1, Pvt1, Hotair, Malat1, Crnde, Sox2ot, Gas5, Meg3

Caption: LncRNAs in EMT and liquid biopsy in human PDAC. Schematic overview showing lncRNAs mediating the EMT pathway and as tools for liquid biopsy in PDAC. LncRNAs as EMT inducers or suppressors are summarized in blue or red frames. LncRNAs in yellow or green frames are reported to exist in blood as EV-encapsulated RNAs or cell-free RNAs (cfRNAs) and can be used for liquid biopsy.
Paper: Long Non-Coding RNAs in Epithelial-Mesenchymal Transition of Pancreatic Cancer. Kenji Takahashi, et al. Front Mol Biosci. 2021;8:717890. PMC8606592, F1
Pathway figure: Long Non-Coding RNAs in Epithelial-Mesenchymal Transition of Pancreatic Cancer
